Ortholog: tRNA (cytosine49-C5)-methyltransferase
KEGG ortholog K22446
EC: 2.1.1.-
